Chitin degradation in Salmonella newport (strain SL254)

Class: Glycan degradation

Member: Chitooligosaccharide deacetylase, gene chbG (SNSL254_A1431), UniProt B4T4L5, EC 3.5.1.105
  N,N'-diacetylchitobiose + H2O = N-acetyl-beta-D-glucosaminyl-(1->4)-D-glucosamine + acetate [RHEA:27469]
  diacetylchitobiose-6'-phosphate + H2O = N'-monoacetylchitobiose-6'-phosphate + acetate [RHEA:35083]
  Cofactors: Mg(2+)
  Location: Cytoplasm
  Function: Involved in the degradation of chitin. ChbG is essential for growth on the acetylated chitooligosaccharides chitobiose and chitotriose but is dispensable for growth on cellobiose and chitosan dimer, the deacetylated form of chitobiose. Deacetylation of chitobiose-6-P and chitotriose-6-P is necessary for both the activation of the chb promoter by the regulatory protein ChbR and the hydrolysis of phosphorylated beta-glucosides by the phospho-beta-glucosidase ChbF. Catalyzes the removal of only one acetyl group from chitobiose-6-P to yield monoacetylchitobiose-6-P, the inducer of ChbR and the substrate of ChbF.
  Evidence for the pathway: by sequence model
